FBXO22
Organism: Homo sapiens
Identifier: Q8NEZ5
Protein name: F-box only protein 22

Regulation collected from pathway and interaction resources:
1. Binding partners, no direction known: SKP1 [HINT, HuRI, IntAct; PMID 26496610, 33961781, 32296183]

Intercellular roles and location: intracellular